Heme O biosynthesis in Enterobacter sp. (strain 638)

Class: Porphyrin-containing compound metabolism

Sub-pathway: heme O from protoheme
Step 1 of 1: Protoheme IX farnesyltransferase, gene cyoE (Ent638_0895), UniProt A4W799, EC 2.5.1.141
  heme b + (2E,6E)-farnesyl diphosphate + H2O = Fe(II)-heme o + diphosphate [RHEA:28070]
  Location: Cell inner membrane; Multi-pass membrane protein
  Function: Converts heme B (protoheme IX) to heme O by substitution of the vinyl group on carbon 2 of heme B porphyrin ring with a hydroxyethyl farnesyl side group.
  Evidence for the pathway: by sequence model
